Ciliberto2003 - CyclinE / Cdk2 timer in the cell cycle of Xenopus laevis embryo (BioModels BIOMD0000000697)

Organism: Xenopus laevis
Publication: PMID 12914904
Annotated as: GO:0051726, NCIT:C61089

Ciliberto2003 - CyclinE / Cdk2 timer in the cell cycle of Xenopus laevis embryo
This model is described in the article:
A kinetic model of the cyclin E/Cdk2 developmental timer in Xenopus laevis embryos.
Ciliberto A, Petrus MJ, Tyson JJ, Sible JC.
Biophys. Chem. 2003 Jul; 104(3): 573-589
Abstract:
Early cell cycles of Xenopus laevis embryos are characterized by rapid oscillations in the activity of two cyclin-dependent kinases. Cdk1 activity peaks at mitosis, driven by periodic degradation of cyclins A and B. In contrast, Cdk2 activity oscillates twice per cell cycle, despite a constant level of its partner, cyclin E. Cyclin E degrades at a fixed time after fertilization, normally corresponding to the midblastula transition. Based on published data and new experiments, we constructed a mathematical model in which: (1) oscillations in Cdk2 activity depend upon changes in phosphorylation, (2) Cdk2 participates in a negative feedback loop with the inhibitory kinase Wee1; (3) cyclin E is cooperatively removed from the oscillatory system; and (4) removed cyclin E is degraded by a pathway activated by cyclin E/Cdk2 itself. The model's predictions about embryos injected with Xic1, a stoichiometric inhibitor of cyclin E/Cdk2, were experimentally validated.

Compartments: embryo (size 1) BTO:0000379

Species
- PCdk2_CycE: initial 0.94; UniProt P50756 cyce1; GO:0097134; UniProt P23437 cdk2
- Cdk2_CycE: initial 0.06; UniProt P50756 cyce1; GO:0097134; UniProt P23437 cdk2
- Wee1_a: initial 1.02; UniProt Q8QGV2 wee1-b
- Wee1_total: initial 8; fixed; UniProt Q8QGV2 wee1-b
- Cdk2_CycErem: initial 0; UniProt P23437 cdk2; GO:0097134; UniProt P50756 cyce1
- PCdk2_CycErem: initial 0; UniProt P50756 cyce1; GO:0097134; UniProt P23437 cdk2
- Deg_CycE: symbol Deg_a; initial 0; UniProt P50756 cyce1; NCIT:C18104
- Xic: initial 3
- Xic_Cdk2_CycE: initial 0; UniProt P50756 cyce1; GO:0032991; UniProt P23437 cdk2
- Xic_PCdk2_CycE: initial 0; UniProt P50756 cyce1; GO:0032991; UniProt P23437 cdk2
- Xic_Cdk2_CycErem: initial 0; GO:0032991; UniProt P23437 cdk2; UniProt P50756 cyce1
- Xic_PCdk2_CycErem: initial 0; UniProt P23437 cdk2; GO:0032991; UniProt P50756 cyce1
- Xicrem: initial 0
- Cyc_total: initial 1; fixed; UniProt P50756 cyce1
- Xic_total: initial 1; fixed
- Kin_a: initial 0.6; NCIT:C28597

Reactions
1. Xic_Cdk2_CycE_association: Xic + Cdk2_CycE => Xic_Cdk2_CycE
   rate = compartment * kassoc * Xic * Cdk2_CycE
2. Xic_Cdk2_CycErem_association: Xic + Cdk2_CycErem => Xic_Cdk2_CycErem
   rate = compartment * kassoc * Xic * Cdk2_CycErem
3. Xic_Cdk2_CycE_dissociation: Xic_Cdk2_CycE => Xic + Cdk2_CycE
   rate = compartment * kdissoc * Xic_Cdk2_CycE
4. Xic_Cdk2_CycErem_dissociation: Xic_Cdk2_CycErem => Xic + Cdk2_CycErem
   rate = compartment * kdissoc * Xic_Cdk2_CycErem
5. Cdk2_CycErem_to_not_rem: Cdk2_CycErem => Cdk2_CycE
   rate = compartment * koff * Cdk2_CycErem
6. PCdk2_CycE_to_not_rem: PCdk2_CycErem => PCdk2_CycE
   rate = compartment * koff * PCdk2_CycErem
7. Cdk2_CycE_to_rem: Cdk2_CycE => Cdk2_CycErem
   rate = compartment * function_removed_from_oscillatory_system_1(Cdk2_CycE, kon, phi)
8. PCdk2_CycE_to_rem: PCdk2_CycE => PCdk2_CycErem
   rate = compartment * function_removed_from_oscillatory_system_2(PCdk2_CycE, kon, phi)
9. X_degadation: Xic_Cdk2_CycErem => Cdk2_CycErem
   rate = compartment * kxdeg * Xic_Cdk2_CycErem
10. X_degradation_phosphorylated_complex: Xic_PCdk2_CycErem => PCdk2_CycErem
   rate = compartment * kxdeg * Xic_PCdk2_CycErem
11. Degradation_XicPCdk2_CycErem: Xic_PCdk2_CycErem => Xicrem
   modifier: Deg_CycE (raises the rate)
   rate = compartment * Function_for_degradation_of_Xic_Cyc_Cdk_1(Deg_a, Xic_PCdk2_CycErem, kedeg)
12. Degradation_XicCdk2_CycErem: Xic_Cdk2_CycErem => Xicrem
   modifier: Deg_CycE (raises the rate)
   rate = compartment * Function_for_degradation_of_Xic_Cyc_Cdk_2(Deg_a, Xic_Cdk2_CycErem, kedeg)
13. Dephos_Xic_PCdk2_CycE: Xic_PCdk2_CycE => Xic_Cdk2_CycE
   rate = compartment * k25A * Xic_PCdk2_CycE
14. Dephos_PCdk2_CycE: PCdk2_CycE => Cdk2_CycE
   rate = compartment * k25A * PCdk2_CycE
15. Degradation_increase: (nothing) => Deg_CycE
   rate = compartment * function_Hill_Cdk2_CycE_removal_1(Heav, kdact)
16. Phos_Xic_PCdk2_CycE: Xic_Cdk2_CycE => Xic_PCdk2_CycE
   modifier: Wee1_a (raises the rate)
   rate = compartment * Function_phosphorylation_with_Wee1_1(Wee1_a, Xic_Cdk2_CycE, kwee)
17. Phos_PCdk2_CycE: Cdk2_CycE => PCdk2_CycE
   modifier: Wee1_a (raises the rate)
   rate = compartment * Function_phosphorylation_with_Wee1_2(Cdk2_CycE, Wee1_a, kwee)
18. Kinase _regulation: Cdk2_CycE => Kin_a + Cdk2_CycE
   modifier: Cdk2_CycE
   rate = compartment * Function_for_Kin_a_1(Cdk2_CycE, Jiact, Jiinact, Kin_a, kiact, kiinact)
19. Xic_PCdk2_CycE_association: Xic + PCdk2_CycE => Xic_PCdk2_CycE
   rate = compartment * kassoc * Xic * PCdk2_CycE
20. Xic_PCdk2_CycErem_association: Xic + PCdk2_CycErem => Xic_PCdk2_CycErem
   rate = compartment * kassoc * Xic * PCdk2_CycErem
21. Xic_PCdk2_CycE_dissociation: Xic_PCdk2_CycE => Xic + PCdk2_CycE
   rate = compartment * kdissoc * Xic_PCdk2_CycE
22. Xic_PCdk2_CycErem_dissociation: Xic_PCdk2_CycErem => Xic + PCdk2_CycErem
   rate = compartment * kdissoc * Xic_PCdk2_CycErem
23. Degradation_Cdk2_CycErem: Cdk2_CycErem => (nothing)
   modifier: Deg_CycE (raises the rate)
   rate = compartment * Function_for_degradation_of_Xic_Cyc_Cdk_3(Cdk2_CycErem, Deg_a, kedeg)
24. Degradation_PCdk2_CycErem: PCdk2_CycErem => (nothing)
   modifier: Deg_CycE (raises the rate)
   rate = compartment * Function_for_degradation_of_Xic_Cyc_Cdk_4(Deg_a, PCdk2_CycErem, kedeg)
25. Xicrem degradation: Xicrem => (nothing)
   rate = compartment * kxdeg * Xicrem
26. Xic_PCdk2_CycErem_to_not_rem: Xic_PCdk2_CycErem => Xic_PCdk2_CycE
   rate = compartment * koff * Xic_PCdk2_CycErem
27. Xic_Cdk2_CycErem_to_not_rem: Xic_Cdk2_CycErem => Xic_Cdk2_CycE
   rate = compartment * koff * Xic_Cdk2_CycErem
28. Xic_PCdk2_CycE_to_rem: Xic_PCdk2_CycE => Xic_PCdk2_CycErem
   rate = compartment * function_removed_from_oscillatory_system_3(Xic_PCdk2_CycE, kon, phi)
29. Xic_Cdk2_CycE_to_rem: Xic_Cdk2_CycE => Xic_Cdk2_CycErem
   rate = compartment * function_removed_from_oscillatory_system_4(Xic_Cdk2_CycE, kon, phi)
30. Wee1_regulation: (nothing) => Wee1_a
   modifiers: Kin_a, Wee1_total
   rate = compartment * Function_for_Wee1_a_1(Jwact, Jwinact, Kin_a, Wee1_a, Wee1_total, kwact, kwinact)
   GO:0065007

Rules and equations
- Cyc_total = Xic_PCdk2_CycE + Xic_Cdk2_CycE + Xic_PCdk2_CycErem + Xic_Cdk2_CycErem + PCdk2_CycErem + Cdk2_CycErem + Cdk2_CycE + PCdk2_CycE
- Xic_total = (Xic + Xic_PCdk2_CycE + Xic_Cdk2_CycE + Xic_PCdk2_CycErem + Xic_Cdk2_CycErem + Xicrem) / 3
- pool = Cdk2_CycErem + PCdk2_CycErem + Xic_Cdk2_CycErem + Xic_PCdk2_CycErem
- phi = (epsilon + pool^n) / (L^n + pool^n)
- x = Cdk2_CycErem - theta
- Heav = {0 if x < 0; otherwise 1}

Functions
- function_removed_from_oscillatory_system_1(Cdk2_CycE, kon, phi) = kon * phi * Cdk2_CycE
- function_removed_from_oscillatory_system_2(PCdk2_CycE, kon, phi) = kon * phi * PCdk2_CycE
- Function_for_degradation_of_Xic_Cyc_Cdk_1(Deg_a, Xic_PCdk2_CycErem, kedeg) = kedeg * Xic_PCdk2_CycErem * Deg_a
- Function_for_degradation_of_Xic_Cyc_Cdk_2(Deg_a, Xic_Cdk2_CycErem, kedeg) = kedeg * Xic_Cdk2_CycErem * Deg_a
- function_Hill_Cdk2_CycE_removal_1(Heav, kdact) = kdact * Heav
- Function_phosphorylation_with_Wee1_1(Wee1_a, Xic_Cdk2_CycE, kwee) = kwee * Wee1_a * Xic_Cdk2_CycE
- Function_phosphorylation_with_Wee1_2(Cdk2_CycE, Wee1_a, kwee) = kwee * Wee1_a * Cdk2_CycE
- Function_for_Kin_a_1(Cdk2_CycE, Jiact, Jiinact, Kin_a, kiact, kiinact) = kiact * (1 - Kin_a) / (Jiact + 1 - Kin_a) - kiinact * Cdk2_CycE * Kin_a / (Jiinact + Kin_a)
- Function_for_degradation_of_Xic_Cyc_Cdk_3(Cdk2_CycErem, Deg_a, kedeg) = kedeg * Cdk2_CycErem * Deg_a
- Function_for_degradation_of_Xic_Cyc_Cdk_4(Deg_a, PCdk2_CycErem, kedeg) = kedeg * PCdk2_CycErem * Deg_a
- function_removed_from_oscillatory_system_3(Xic_PCdk2_CycE, kon, phi) = kon * phi * Xic_PCdk2_CycE
- function_removed_from_oscillatory_system_4(Xic_Cdk2_CycE, kon, phi) = kon * phi * Xic_Cdk2_CycE
- Function_for_Wee1_a_1(Jwact, Jwinact, Kin_a, Wee1_a, Wee1_total, kwact, kwinact) = kwact * (Wee1_total - Wee1_a) / (Jwact + Wee1_total - Wee1_a) - kwinact * Kin_a * Wee1_a / (Jwinact + Wee1_a)

Parameters
Jwact = 0.01; Jwinact = 0.01 1; kwact = 0.75 1/s; kwinact = 1.5 1/s; Jiact = 0.01; Jiinact = 0.01; kiact = 0.15 1/s; kiinact = 0.6 1/s; kdact = 0.023 1/s; theta = 0.3; kwee = 1.5 1/s; k25A = 0.1 1/s
kon = 0.02 1/s; koff = 0.0001 1/s; kassoc = 0.1 1/s; kdissoc = 0.001 1/s; kedeg = 0.017 1/s; kxdeg = 0.01 1/s; epsilon = 0.001; n = 4; L = 0.4